Curated chemical-gene interactions, Comparative Toxicogenomics Database
Organism: organism not stated

Interactions in context:
- the compound inhibits the reaction [[Ascorbic Acid co-treated with Copper analog co-treated with Calcium analog] results in decreased activity of PON1] (PMID 12934671)
- the compound inhibits the reaction [cumene hydroperoxide results in increased oxidation of and results in decreased activity of PON1] (PMID 12934671)
- the compound inhibits the reaction [Hydrogen Peroxide results in increased oxidation of and results in decreased activity of PON1] (PMID 12934671)
- the compound inhibits the reaction [Hydroxymercuribenzoates results in decreased activity of PON1] (PMID 12934671)
- Linoleic Acid inhibits the reaction [the compound inhibits the reaction [[Ascorbic Acid co-treated with Copper analog co-treated with Calcium analog] results in decreased activity of PON1]] (PMID 12934671)

Compound: 9,11-linoleic acid (MeSH C046938)
